# voltage-gated sodium channel type I alpha
KEGG ortholog K04833
Symbol: SCN1A, NAV1.1

[Pathways]
Dopaminergic synapse (map04728)

[Diseases]
Early infantile epileptic encephalopathy (H00606)
Hemiplegic migraine (H00775)
Febrile seizures (H00783)
Malignant migrating partial seizures in infancy (H01815)
Dravet syndrome (H01818)
Generalized epilepsy with febrile seizures plus (H02564)

[Functional classification]
KEGG Orthology (KO) > Brite Hierarchies > Protein families: signaling and cellular processes > Ion channels
Ion channels > Voltage-gated cation channels > Sodium channel, voltage-gated (Nav)

[Genes in model organisms]
Homo sapiens (human): SCN1A
Mus musculus (house mouse): Scn1a
Rattus norvegicus (rat): Scn1a

[Cross-references]
GO: 0005248
TC: 1.A.1.10.7

[References]
Mashimo T et al. A missense mutation of the gene encoding voltage-dependent sodium channel (Nav1.1) confers susceptibility to febrile seizures in rats. J Neurosci 30:5744-53 (2010) doi:10.1523/JNEUROSCI.3360-09.2010
